Pathway: lipoprotein biosynthesis (signal peptide cleavage)
Organism: Vibrio cholerae serotype O1 (strain M66-2)

Class: Protein modification

Member: Lipoprotein signal peptidase, gene lspA (VCM66_0641), UniProt C3LST8, EC 3.4.23.36
  Release of signal peptides from bacterial membrane prolipoproteins. Hydrolyzes -Xaa-Yaa-Zaa-|-(S,diacylglyceryl)Cys-, in which Xaa is hydrophobic (preferably Leu), and Yaa (Ala or Ser) and Zaa (Gly or Ala) have small, neutral side chains.
  Location: Cell inner membrane; Multi-pass membrane protein
  Evidence for the pathway: by sequence model
